D-glutamine and D-glutamate metabolism in Clostridium acetobutylicum ATCC 824
Subsystem of OptFlux repository model iCAC490, a genome-scale metabolic model of Clostridium acetobutylicum ATCC 824. It holds 3 reactions and 3 genes.

1. glutamate racemase (R00260), EC 5.1.1.3
   L-Glutamate ⇌ D-Glutamate  (cytoplasm)
   Genes: CAC3250

2. UDP-N-acetylmuramoyl-L-alanine:D-glutamate ligase(ADP-forming) (R02783), EC 6.3.2.9
   ATP + 0.48 H+ + D-Glutamate + UDP-N-acetylmuramoyl-L-alanine → ADP + Orthophosphate + UDP-N-acetylmuramoyl-L-alanyl-D-glutamate  (cytoplasm)
   Genes: CAC3194

3. UDP-N-acetylmuramate:L-alanine ligase (ADP-forming) (R03193), EC 6.3.2.8
   ATP + L-Alanine + 0.46 H+ + UDP-N-acetylmuramate → ADP + Orthophosphate + UDP-N-acetylmuramoyl-L-alanine  (cytoplasm)
   Genes: CAC3225

Genes: CAC3250, CAC3194, CAC3225